Signaling by Rho GTPases

Organism: Homo sapiens
Source: Reactome R-HSA-194315; GO: small GTPase-mediated signal transduction (GO:0007264)

The Rho family of small guanine nucleotide binding proteins is one of seven phylogenetic branches of the Ras superfamily (Bernards 2005), which, besides Rho, Miro and RHOBTB3 also includes Ran, Arf, Rab and Ras families (Boureux et al. 2007). Miro GTPases and RHOBTB3 ATPase are sometimes described as Rho family members, but they are phylogenetically distinct (Boureux et al. 2007). Phylogenetically, RHO GTPases can be grouped into four clusters. The first cluster consists of three subfamilies: Rho, RhoD/RhoF and Rnd. The second cluster consists of three subfamilies: Rac, Cdc42 and RhoU/RhoV. The third cluster consists of the RhoH subfamily. The fourth cluster consists of the RhoBTB subfamily. Based on their activation type, RHO GTPases can be divided into classical (typical) and atypical (reviewed by Haga and Ridley 2016, and Kalpachidou et al. 2019). Classical RHO GTPases cycle between active GTP-bound states and inactive GDP-bound states through steps that are tightly controlled by members of three classes of proteins: (1) guanine nucleotide dissociation inhibitors or GDIs, which maintain Rho proteins in an inactive state in the cytoplasm, (2) guanine nucleotide exchange factors or GEFs, which destabilize the interaction between Rho proteins and their bound nucleotide, the net result of which is the exchange of bound GDP for the more abundant GTP, and (3) GTPase activating proteins or GAPs, which stimulate the low intrinsic GTP hydrolysis activity of Rho family members, thus promoting their inactivation. GDIs, GEFs, and GAPs are themselves subject to tight regulation, and the overall level of Rho activity reflects the balance of their activities. Many of the Rho-specific GEFs, GAPs, and GDIs act on multiple Rho GTPases, so that regulation of these control proteins can have complex effects on the functions of multiple Rho GTPases (reviewed by Van Aelst and D'Souza-Schorey 1997, Schmidt and Hall 2002, Jaffe and Hall 2005, Bernards 2005, and Hodge and Ridley 2016). Classical RHO GTPases include four subfamilies: Rho (includes RHOA, RHOB and RHOC), Rac (includes RAC1, RAC2, RAC3 and RHOG), Cdc42 (includes CDC42, RHOJ and RHOQ) and RhoD/RhoF (includes RHOD and RHOF) (reviewed in Haga and Ridley 2016). Atypical RHO GTPases do not possess GTPase activity. They therefore constitutively exist in the active GTP-bound state. Atypical RHO GTPases include three subfamilies: Rnd (includes RND1, RND2 and RND3), RhoBTB (includes RHOBTB1 and RHOBTB2), RhoH (RHOH is the only member) and RhoU/RhoV (includes RHOU and RHOV). Members of the Rho family have been identified in all eukaryotes. Among Rho GTPases, RHOA, RAC1 and CDC42 have been most extensively studied.
RHO GTPases regulate cell behavior by activating a number of downstream effectors that regulate cytoskeletal organization, intracellular trafficking and transcription (reviewed by Sahai and Marshall 2002). They are best known for their ability to induce dynamic rearrangements of the plasma membrane-associated actin cytoskeleton (Aspenstrom et al. 2004; Murphy et al. 1999; Govek et al. 2005). Beyond this function, Rho GTPases also regulate actomyosin contractility and microtubule dynamics. Rho mediated effects on transcription and membrane trafficking are believed to be secondary to these functions. At the more macroscopic level, Rho GTPases have been implicated in many important cell biological processes, including cell growth control, cytokinesis, cell motility, cell-cell and cell-extracellular matrix adhesion, cell transformation and invasion, and development (Govek et al., 2005). One of the best studied RHO GTPase effectors are protein kinases ROCK1 and ROCK2, which phosphorylate many proteins involved in the stabilization of actin filaments and generation of actin-myosin contractile force, such as LIM kinases and myosin regulatory light chains (MRLC) (reviewed in Riento and Ridley 2003). The p21-activated kinase family, which includes PAK1, PAK2 and PAK3, is another well characterized family of RHO GTPase effectors involved in cytoskeleton regulation (reviewed in Daniels and Bokoch 1999, Szczepanowska 2009). Protein kinase C related kinases (PKNs), PKN1, PKN2 and PKN3 play important roles in cytoskeleton organization (Hamaguchi et al. 2000), regulation of cell cycle (Misaki et al. 2001), receptor trafficking (Metzger et al. 2003), apoptosis (Takahashi et al. 1998), and transcription (Metzger et al. 2003, Metzger et al. 2005, Metzger et al. 2008). Citron kinase (CIT) is involved in Golgi apparatus organization through regulation of the actin cytoskeleton (Camera et al. 2003) and in the regulation of cytokinesis (Gruneberg et al. 2006, Bassi et al. 2013, Watanabe et al. 2013). Kinectin (KTN1), a kinesin anchor protein, is a RHO GTPase effector involved in kinesin-mediated vesicle motility (Vignal et al. 2001, Hotta et al. 1996), including microtubule-dependent lysosomal transport (Vignal et al. 2001). IQGAP proteins, IQGAP1, IQGAP2 and IQGAP3, are RHO GTPase effectors that modulate cell shape and motility through regulation of G-actin/F-actin equilibrium (Brill et al. 1996, Fukata et al. 1997, Bashour et al. 1997, Wang et al. 2007, Pelikan-Conchaudron et al. 2011), regulate adherens junctions (Kuroda et al. 1998, Hage et al. 2009), and contribute to cell polarity and lamellipodia formation (Fukata et al. 2002, Suzuki and Takahashi 2008). WASP and WAVE proteins (reviewed by Lane et al. 2014), as well as formins (reviewed by Kuhn and Geyer 2014), are RHO GTPase effectors that regulate actin polymerization and play important roles in cell motility, organelle trafficking and mitosis. Rhotekin (RTKN) and rhophilins (RHPN1 and RHPN2) are RHO GTPase effectors that regulate the organization of the actin cytoskeleton and are implicated in the establishment of cell polarity, cell motility and possibly endosome trafficking (Sudo et al. 2006, Watanabe et al. 1996, Fujita et al. 2000, Peck et al. 2002, Mircescu et al. 2002). Cytoskeletal changes triggered by the activation of formins (Miralles et al. 2003) and RTKN (Reynaud et al. 2000) may lead to stimulation of SRF-mediated transcription. NADPH oxidase complexes 1, 2 and 3 (NOX1, NOX2 and NOX3), membrane associated enzymatic complexes that use NADPH as an electron donor to reduce oxygen and produce superoxide (O2-), are also regulated by RHO GTPases (Knaus et al. 1991, Roberts et al. 1999, Kim and Dinauer 2001, Jyoti et al. 2014, Cheng et al. 2006, Miyano et al. 2006, Ueyama et al. 2006). Every RHO GTPase activates multiple downstream effectors and most effectors are regulated by multiple RHO GTPases, resulting in an elaborate cross-talk.
References, PMID: 23444367, 18066052, 9308960, 12778124, 16979770, 16431929, 8798539, 24914801, 12514133, 9751706, 10591629, 15630019, 27628050, 16636067, 16762923, 14521508, 21730051, 10445846, 16079795, 23875749, 12101119, 18237546, 9368021, 10940294, 8756646, 14595335, 19737400, 16757309, 10072071, 17244649, 9199170, 16212495, 12618308, 23716662, 19513348, 12110184, 10924361, 24969695, 17035353, 12473120, 11145705, 27301673, 1660188, 16507994, 10470034, 11134534, 8571126, 11689693, 31208035, 12221077, 12635176, 8769096, 12732141

Part of: Signaling by Rho GTPases, Miro GTPases and RHOBTB3
Sub-pathways:
- RHO GTPase cycle
- RHO GTPase Effectors

Members (sub-pathways included) (655): AAAS, ABCD3, ABI1, ABI2, ABL1, ABL2, ABR, ACBD5, ACTB, ACTC1, ACTG1, ACTN1, ACTR2, ACTR3, ADD3, AHCTF1, AKAP12, AKAP13, ALDH3A2, ALS2, AMIGO2, ANKFY1, ANKLE2, ANKRD26, ANLN, AR, ARAP1, ARAP2, ARAP3, ARFGAP2, ARFGAP3, ARHGAP1, ARHGAP10, ARHGAP11A, ARHGAP11B, ARHGAP12, ARHGAP15, ARHGAP17, ARHGAP18, ARHGAP19, ARHGAP20, ARHGAP21, ARHGAP22, ARHGAP23, ARHGAP24, ARHGAP25, ARHGAP26, ARHGAP27, ARHGAP28, ARHGAP29, ARHGAP30, ARHGAP31, ARHGAP32, ARHGAP33, ARHGAP35, ARHGAP39, ARHGAP4, ARHGAP40, ARHGAP42, ARHGAP44, ARHGAP45, ARHGAP5, ARHGAP6, ARHGAP8, ARHGAP9, ARHGDIA, ARHGDIB, ARHGDIG, ARHGEF1, ARHGEF10, ARHGEF10L, ARHGEF11, ARHGEF12, ARHGEF15, ARHGEF16, ARHGEF17, ARHGEF18, ARHGEF19, ARHGEF2, ARHGEF25, ARHGEF26, ARHGEF28, ARHGEF3, ARHGEF39, ARHGEF4, ARHGEF40, ARHGEF5, ARHGEF6, ARHGEF7, ARHGEF9, ARL13B, ARMCX3, ARPC1A, ARPC1B, ARPC2, ARPC3, ARPC4, ARPC5, ATP6AP1, AURKB, B9D2, BAIAP2, BAIAP2L1, BAIAP2L2, BASP1, BCAP31, BCR, BIRC5, BLTP3B, BRK1, BTK, BUB1, BUB1B, BUB3, C1QBP, CALM1, CAPZB, CAV1, CAVIN1, CCDC187, CCDC88A, CCP110, CCT2, CCT6A, CCT7, CDC20, CDC25C, CDC37, CDC42, CDC42BPA, CDC42BPB, CDC42EP1, CDC42EP2, CDC42EP3, CDC42EP4, CDC42EP5, CDC42SE2, CDCA8, CDH1, CDKN1B, CENPA, CENPC, CENPE, CENPF, CENPH, CENPI, CENPK, CENPL, CENPM, CENPN, CENPO, CENPP, CENPQ, CENPS, CENPT, CENPU, CEP97, CFL1, CFTR, CHN1, CHN2, CIT, CKAP4, CKAP5, CKB, CLASP1, CLASP2, CLIP1, CLTC, COPS2, COPS4, CPD, CPNE8, CPSF7, CSK, CTNNA1, CTNNB1, CTTN, CUL3, CYBA, CYBB, CYFIP1, CYFIP2, DAAM1, DBN1, DBT, DDRGK1, DDX39B, DDX4, DEF6, DEPDC1B, DIAPH1, DIAPH2, DIAPH3, DLC1, DLG4, DLG5, DNMBP, DOCK1, DOCK10, DOCK11, DOCK2, DOCK3, DOCK4, DOCK5, DOCK6, DOCK7, DOCK8, DOCK9, DSG1, DSG2, DSN1, DSP, DST, DVL1, DVL2, DVL3, DYNC1H1, DYNC1I1, DYNC1I2, DYNC1LI1, DYNC1LI2, DYNLL1, DYNLL2, ECT2, EFHD2, ELMO2, EMC3, EMD, EPHA2, EPSTI1, ERBIN, ERCC6L, ESYT1, EVL, FAF2, FAM135A, FAM13A, FAM13B, FAM169A, FAM91A1, FARP1, FARP2, FERMT2, FGD1, FGD2, FGD3, FGD4, FGD5, FILIP1, FLNA, FLOT1, FLOT2, FMNL1, FMNL2, FMNL3, FNBP1, FNBP1L, FRS2, FRS3, GARRE1, GFOD1, GIT1, GIT2, GJA1, GMIP, GNA13, GOLGA3, GOLGA8R, GOPC, GPS1, GRB2, GRB7, H2AB1, H2AC14, H2AC18, H2AC20, H2AC4, H2AC6, H2AC7, H2AJ, H2AX, H2AZ2, H2BC1, H2BC11, H2BC12, H2BC12L, H2BC13, H2BC14, H2BC15, H2BC17, H2BC21, H2BC26, H2BC3, H2BC4, H2BC5, H2BC9, H3-3A, H3C1, H3C15, H4C1, HGS, HINT2, HMOX2, HNRNPC, HSP90AA1, HSP90AB1, HSPE1, IL32, INCENP, IQGAP1, IQGAP2, IQGAP3, ITGB1, ITGB3BP, ITSN1, ITSN2, JAG1, JUP, KALRN, KCTD13, KCTD3, KDM1A, KDM4C, KIDINS220, KIF14, KIF18A, KIF2A, KIF2B, KIF2C, KIF5A, KIF5B, KLC1, KLC2, KLC3, KLC4, KLK2, KLK3, KNL1, KNTC1, KTN1, LAMTOR1, LBR, LCK, LEMD3, LETM1, LIMK1, LIMK2, LIN7B, LMAN1, LMNB1, LRRC1, MACO1, MAD1L1, MAD2L1, MAP3K11, MAPK1, MAPK11, MAPK14, MAPK3, MAPRE1, MCAM, MCF2, MCF2L, MEN1, MIS12, MOSPD2, MPP7, MRTFA, MSI2, MTMR1, MTR, MTX1, MUC13, MYH10, MYH11, MYH14, MYH9, MYL12B, MYL6, MYL9, MYLK, MYO6, MYO9A, MYO9B, NCF1, NCF2, NCF4, NCK1, NCK2, NCKAP1, NCKAP1L, NCKIPSD, NCOA2, NDC80, NDE1, NDEL1, NDUFA5, NDUFS3, NET1, NF2, NGEF, NHS, NIPSNAP2, NISCH, NOX1, NOX3, NOXA1, NOXO1, NSFL1C, NSL1, NUDC, NUF2, NUP107, NUP133, NUP160, NUP37, NUP43, NUP85, NUP98, OBSCN, OCRL, OPHN1, OSBPL11, PAFAH1B1, PAK1, PAK2, PAK3, PAK4, PAK5, PAK6, PARD6A, PARD6B, PCDH7, PDE5A, PDPK1, PEAK1, PFN1, PFN2, PGRMC2, PHIP, PICALM, PIK3C3, PIK3CA, PIK3R1, PIK3R2, PIK3R3, PIK3R4, PIN1, PKN1, PKN2, PKN3, PKP4, PLD1, PLD2, PLEKHG1, PLEKHG2, PLEKHG3, PLEKHG4, PLEKHG4B, PLEKHG5, PLEKHG6, PLK1, PLXNA1, PLXNB1, PLXND1, PMF1, POTEE, PPP1CB, PPP1CC, PPP1R12A, PPP1R12B, PPP1R14A, PPP2CA, PPP2CB, PPP2R1A, PPP2R1B, PPP2R5A, PPP2R5B, PPP2R5C, PPP2R5D, PPP2R5E, PRAG1, PRC1, PREX1, PREX2, PRKCA, PRKCB, PRKCD, PRKCZ, PTK2, PTK2B, PTPN13, RAB7A, RAC1, RAC2, RAC3, RACGAP1, RALBP1, RALGAPA1, RANBP2, RANGAP1, RAPGEF1, RASAL2, RASGRF2, RBBP6, RBMX, RCC2, RHOA, RHOB, RHOBTB1, RHOBTB2, RHOC, RHOD, RHOF, RHOG, RHOH, RHOJ, RHOQ, RHOU, RHOV, RHPN1, RHPN2, RND1, RND2, RND3, RNF20, ROCK1, ROCK2, ROPN1, RPS27, RRAS2, RTKN, S100A8, S100A9, SACK1B, SAMM50, SCAI, SCFD1, SCRIB, SEC13, SEH1L, SEMA4F, SENP1, SFN, SGO1, SGO2, SH3BP1, SH3PXD2A, SH3RF1, SHKBP1, SHMT2, SKA1, SKA2, SLC1A5, SLC4A7, SLITRK3, SLITRK5, SLK, SNAP23, SOS1, SOS2, SOWAHC, SPATA13, SPC24, SPC25, SPDL1, SPEN, SPTAN1, SPTBN1, SRC, SRF, SRGAP1, SRGAP2, SRGAP3, SRRM1, STAM, STAM2, STARD13, STARD8, STBD1, STEAP3, STIP1, STK10, STK38, STMN2, STOM, STX5, SWAP70, SYDE1, SYDE2, TAGAP, TAOK1, TAOK3, TAX1BP3, TEX2, TFRC, TIAM1, TIAM2, TJP2, TMEM59, TMEM87A, TMOD3, TMPO, TNFAIP1, TOR1AIP1, TPM3, TPM4, TRA2B, TRIO, TRIP10, TUBA1B, TWF1, TXNL1, UACA, UBXN11, USP9X, VAMP3, VANGL1, VANGL2, VAPB, VAV1, VAV2, VAV3, VCP, VIM, VMA22, VRK2, WAS, WASF1, WASF2, WASF3, WASL, WDR11, WDR6, WDR81, WDR91, WHAMM, WIPF1, WIPF2, WIPF3, WWP2, XPO1, YKT6, YWHAB, YWHAE, YWHAG, YWHAH, YWHAQ, YWHAZ, ZAP70, ZNF512B, ZW10, ZWILCH, ZWINT